Exchange in Lactococcus lactis (part 2 of 2)
Subsystem of OptFlux repository model iNF518, a genome-scale metabolic model of Lactococcus lactis. It holds 479 reactions and 338 genes.

reaction | equation | compartment | EC | gene rule | PMID
MCMAT6: Dodecanoyl acyl carrier proteinmalonyl acyl carrier protein C acyltransferase | Dodecanoyl acyl carrier protein + H + Malonyl acyl carrier protein → 3 Oxotetradecanoyl acyl carrier protein + Acyl carrier Protein + CO2 | cytoplasm | - | llmg_1783 | -
HTDR6: 3R 3 Hydroxytetradecanoyl acyl carrier proteinNADP oxidoreductase | 3 Oxotetradecanoyl acyl carrier protein + H + Nicotinamide adenine dinucleotide phosphate reduced → 3R 3 Hydroxytetradecanoyl acyl carrier protein + Nicotinamide adenine dinucleotide phosphate | cytoplasm | - | llmg_1784 | -
HTDHL6: 3R 3 Hydroxypalmitoyl acyl carrier protein hydro lyase | 3R 3 Hydroxytetradecanoyl acyl carrier protein → trans Tetradec 2 enoyl acyl carrier protein + H2O | cytoplasm | - | llmg_0538 or llmg_1781 | -
FABM: Fatty acid enoyl isomerase FabM reaction | trans Tetradec 2 enoyl acyl carrier protein ⇌ cis Tetradec 2 enoyl acyl carrier protein | cytoplasm | - | - | -
TDMAT6: Tetradecanoyl acyl carrier proteinmalonyl CoA C acyltransferase | trans Tetradec 2 enoyl acyl carrier protein + H + Nicotinamide adenine dinucleotide reduced → Nicotinamide adenine dinucleotide + Tetradecanoyl acyl carrier protein | cytoplasm | - | llmg_0539 | -
MCMAT7: Tetradecanoyl acyl carrier proteinmalonyl acyl carrier protein C acyltransferase | H + Malonyl acyl carrier protein + Tetradecanoyl acyl carrier protein → 3 Oxohexadecanoyl acp + Acyl carrier Protein + CO2 | cytoplasm | - | llmg_1783 | -
HHDR7: 3R 3 Hydroxypalmitoyl acyl carrier proteinNADP oxidoreductase | 3 Oxohexadecanoyl acp + H + Nicotinamide adenine dinucleotide phosphate reduced → 3R 3 Hydroxypalmitoyl acyl carrier protein + Nicotinamide adenine dinucleotide phosphate | cytoplasm | - | llmg_1784 | -
HHDHL7: 3R 3 Hydroxypalmitoyl acyl carrier protein hydro lyase | 3R 3 Hydroxypalmitoyl acyl carrier protein → trans Hexadec 2 enoyl acyl carrier protein + H2O | cytoplasm | - | llmg_1781 or llmg_0538 | -
FABM1: Fatty acid enoyl isomerase FabM reaction | trans Hexadec 2 enoyl acyl carrier protein ⇌ cis Hexadec 2 enoyl acyl carrier protein | cytoplasm | - | - | -
HDMAT7: Hexadecanoyl acyl carrier proteinmalonyl CoA C acyltransferase | trans Hexadec 2 enoyl acyl carrier protein + H + Nicotinamide adenine dinucleotide reduced → Hexadecanoyl acyl carrier protein + Nicotinamide adenine dinucleotide | cytoplasm | - | llmg_0539 | -
MCMAT8: Hexadecanoyl acyl carrier proteinmalonyl acyl carrier protein C acyltransferase | H + Hexadecanoyl acyl carrier protein + Malonyl acyl carrier protein → 3 Oxooctadecanoyl acp + Acyl carrier Protein + CO2 | cytoplasm | - | llmg_1783 | -
HODR8: 3R 3 Hydroxyoctadecanoyl acyl carrier proteinNADP oxidoreductase | 3 Oxooctadecanoyl acp + H + Nicotinamide adenine dinucleotide phosphate reduced → 3R 3 Hydroxyoctadecanoyl acyl carrier protein + Nicotinamide adenine dinucleotide phosphate | cytoplasm | - | llmg_1784 | -
HODHL8: 3R 3 Hydroxyoctadecanoyl acyl carrier protein hydro lyase | 3R 3 Hydroxyoctadecanoyl acyl carrier protein → trans Octadec 2 enoyl acyl carrier protein + H2O | cytoplasm | - | llmg_1781 or llmg_0538 | -
FABM2: Fatty acid enoyl isomerase FabM reaction 181 | trans Octadec 2 enoyl acyl carrier protein ⇌ cis Octadec 2 enoyl acyl carrier protein | cytoplasm | - | - | -
CFAS180: cyclopropane fatty acid synthase n180 | cis Octadec 2 enoyl acyl carrier protein + S Adenosyl L methionine → S Adenosyl L homocysteine + cyclopropanoyl octadecanoyl acyl carrier protein + H | cytoplasm | - | llmg_2161 | -
OCDMAT8: Octadecanoyl acyl carrier proteinmalonyl CoA C acyltransferase | trans Octadec 2 enoyl acyl carrier protein + H + Nicotinamide adenine dinucleotide reduced → Nicotinamide adenine dinucleotide + Octadecanoyl acyl carrier protein | cytoplasm | - | llmg_0539 | -
MALTAT: maltose O acetyltransferase | Acetyl_CoA + Maltose → Acetyl_maltose + Coenzyme_A | cytoplasm | - | llmg_0742 or llmg_1709 | -
SPMDAT1: Spermidine acetyltransferase | Acetyl_CoA + Spermidine → N1_Acetylspermidine + Coenzyme_A + H | cytoplasm | 2.3.1.57 | llmg_0879 | -
SPMDAT2: Spermidine acetyltransferase N8 | Acetyl_CoA + Spermidine → N8_Acetylspermidine + Coenzyme_A + H | cytoplasm | 2.3.1.57, 2.6.1.29 | llmg_0879 | -
DHNAOT: 1 4 dihydroxy 2 naphthoate octaprenyltransferase | 1 4 Dihydroxy 2 naphthoate + Nicotinamide adenine dinucleotide + all trans Octaprenyl diphosphate → 2 Demethylmenaquinone 8 + CO2 + Nicotinamide adenine dinucleotide reduced + Diphosphate | cytoplasm | - | llmg_0197 | -
ACHBS: 2 aceto 2 hydroxybutanoate synthase | 2_Oxobutanoate + H + Pyruvate → S 2 Aceto 2 hydroxybutanoate + CO2 | cytoplasm | 2.2.1.6 | llmg_1309 | -
KARA2: ketol acid reductoisomerase 2 Acetolactate | S 2 Aceto 2 hydroxybutanoate + H + Nicotinamide adenine dinucleotide phosphate reduced ⇌ R 2 3 Dihydroxy 3 methylpentanoate + Nicotinamide adenine dinucleotide phosphate | cytoplasm | 1.1.1.86 | llmg_1277 | -
DHAD2: Dihydroxy acid dehydratase 2 3 dihydroxy 3 methylpentanoate | R 2 3 Dihydroxy 3 methylpentanoate → S 3 Methyl 2 oxopentanoate + H2O | cytoplasm | 4.2.1.9 | llmg_1280 | -
ACLS: acetolactate synthase Also catalyzes ACHBS | H + 2 Pyruvate → S 2 Acetolactate + CO2 | cytoplasm | 2.2.1.6 | (llmg_1278 or llmg_1279 or llmg_1276) or llmg_1309 | -
ACLDC: acetolactate decarboxylase | S 2 Acetolactate + H → R Acetoin + CO2 | cytoplasm | 4.1.1.5 | llmg_1464 or llmg_1275 | -
ACTD: acetoin dehydrogenase | R Acetoin + Nicotinamide adenine dinucleotide ⇌ Diacetyl + H + Nicotinamide adenine dinucleotide reduced | cytoplasm | 1.1.1.303 | llmg_1641 | -
KARA1: ketol acid reductoisomerase 2 3 dihydroxy 3 methylbutanoate | R 2 3 Dihydroxy 3 methylbutanoate + Nicotinamide adenine dinucleotide phosphate ⇌ S 2 Acetolactate + H + Nicotinamide adenine dinucleotide phosphate reduced | cytoplasm | 1.1.1.383, 1.1.1.86 | llmg_1277 | -
DHDPS: dihydrodipicolinate synthase | L Aspartate 4 semialdehyde + Pyruvate → 2 3 Dihydrodipicolinate + 2 H2O + H | cytoplasm | - | llmg_0874 | -
DHDPRy: dihydrodipicolinate reductase NADPH | 2 3 Dihydrodipicolinate + H + Nicotinamide adenine dinucleotide phosphate reduced → Nicotinamide adenine dinucleotide phosphate + 2 3 4 5 Tetrahydrodipicolinate | cytoplasm | 1.3.1.26 | llmg_0940 | -
THDPS: tetrahydropicolinate succinylase | H2O + Succinyl_CoA + 2 3 4 5 Tetrahydrodipicolinate → Coenzyme_A + N Succinyl 2 L amino 6 oxoheptanedioate | cytoplasm | 2.3.1.117 | llmg_0291 | -
ACPSc: acyl carrier protein phosphodiesterase | acyl carrier protein + H2O → apoprotein acyl carrier protein + H + Pantetheine 4 phosphate | cytoplasm | - | llmg_0397 or llmg_0123 | -
ADA: Adenosine deaminase | Adenosine + H2O + H → Inosine + Ammonium | cytoplasm | 3.5.4.4 | llmg_1843 or llmg_0299 | -
ADAD: deoxycytidine kinase | ATP + Deoxycytidine ⇌ ADP + dCMP + H | cytoplasm | - | llmg_0762 | -
CYTK2: cytidylate kinase dCMP | ATP + dCMP ⇌ ADP + dCDP | cytoplasm | 2.7.4.13, 2.7.4.14, 2.7.4.25 | llmg_0732 | -
DCMPDA: dCMP deaminase | dCMP + H2O → dUMP + Ammonia | cytoplasm | 3.5.4.12 | llmg_1416 | -
TMDS: thymidylate synthase | dUMP + 5 10 Methylenetetrahydrofolate → 7 8 Dihydrofolate + dTMP | cytoplasm | 2.1.1.45 | - | -
TMDS_1: thymidylate synthase | dUMP + 5 10 Methylenetetrahydrofolate ⇌ 7 8 Dihydrofolate + dTMP | cytoplasm | - | llmg_0964 | -
URIDK2: uridylate kinase dUMP | ATP + dUMP → ADP + dUDP | cytoplasm | - | llmg_2285 | -
ADK1: adenylate kinase | AMP + ATP ⇌ 2 ADP | cytoplasm | 2.7.4.3 | llmg_2359 | -
ADK2: adenylate kinase Inorganic triphosphate | AMP + Inorganic_triphosphate ⇌ ADP + Diphosphate | cytoplasm | 2.7.4.3 | llmg_2359 | -
ADPDS: acetyl diaminopimelate deacetylase | N6 Acetyl LL 2 6 diaminoheptanedioate + H2O + H → LL 2 6 Diaminoheptanedioate + Acetate | cytoplasm | - | llmg_0292 | -
DAPE: diaminopimelate epimerase | LL 2 6 Diaminoheptanedioate ⇌ meso 2 6 Diaminoheptanedioate | cytoplasm | 5.1.1.7 | - | -
DAPDC: diaminopimelate decarboxylase | meso 2 6 Diaminoheptanedioate + H → CO2 + L_Lysine | cytoplasm | 4.1.1.20 | llmg_1185 | -
ACKr: acetate kinase | Acetate + ATP ⇌ Acetyl_phosphate + ADP | cytoplasm | 2.7.2.1, 2.7.2.15 | llmg_2288 or llmg_2289 | -
AGDC: N acetylglucosamine 6 phosphate deacetylase | N Acetyl D glucosamine 6 phosphate + H2O → Acetate + D Glucosamine 6 phosphate | cytoplasm | 3.5.1.25 | llmg_1117 | -
ALA_Dt6: D alanine transport inout via proton symport | D_Alanine [extracellular] + H [extracellular] ⇌ D_Alanine [cytoplasm] + H [cytoplasm] | several | - | llmg_0375 or llmg_0376 | -
ALAALA: D alanine D alanine ligase reversible | 2 D_Alanine + ATP ⇌ ADP + D Alanyl D alanine + H + Phosphate | cytoplasm | - | llmg_0360 | -
UGLDDS1: UDP N acetylmuramoyl L alanyl D glutamyl L lysyl D alanyl D alanine synthetase alpha glutamate | D Alanyl D alanine + ATP + UDP N acetylmuramoyl L alanyl D glutamyl L lysine → ADP + Phosphate + UDP N acetylmuramoyl L alanyl D glutamyl L lysyl D alanyl D alanine | cytoplasm | 6.3.2.10 | llmg_0361 | -
PAPPT1: phospho N acetylmuramoyl pentapeptide transferase alpha glutamate | UDP N acetylmuramoyl L alanyl D glutamyl L lysyl D alanyl D alanine + Undecaprenyl_phosphate → Undecaprenyl diphospho N acetylmuramoyl L alanyl D glutamyl L lysyl D alanyl D alanine + UMP | cytoplasm | 2.7.8.13 | llmg_1678 | -
ALAR: alanine racemase | L_Alanine ⇌ D_Alanine | cytoplasm | 5.1.1.1 | llmg_1704 | -
ALAt2: L alanine transport in via proton symport | L_Alanine [extracellular] + H [extracellular] → L_Alanine [cytoplasm] + H [cytoplasm] | several | - | - | -
ALCD2x: alcohol dehydrogenase ethanol NAD | Ethanol + Nicotinamide adenine dinucleotide ⇌ Acetaldehyde + H + Nicotinamide adenine dinucleotide reduced | cytoplasm | 1.1.1.1, 1.1.1.71 | llmg_0955 or llmg_2432 | -
ARGabc: L arginine transport via ABC system | L_Arginine [extracellular] + ATP [cytoplasm] + H2O [cytoplasm] → ADP [cytoplasm] + L_Arginine [cytoplasm] + H [cytoplasm] + Phosphate [cytoplasm] | several | 3.6.3.21 | llmg_1979 and llmg_1978 and llmg_0535 | -
ARGt2: L arginine transport in via proton symport | L_Arginine [extracellular] + H [extracellular] → L_Arginine [cytoplasm] + H [cytoplasm] | several | - | - | -
ASNt2: L asparagine transport in via proton symport | L_Asparagine [extracellular] + H [extracellular] → L_Asparagine [cytoplasm] + H [cytoplasm] | several | - | - | -
ASPt2: L aspartate transport in via proton symport | L_Aspartate [extracellular] + H [extracellular] → L_Aspartate [cytoplasm] + H [cytoplasm] | several | - | - | -
ATPM: ATP maintenance requirment | ATP + H2O → ADP + H + Phosphate | cytoplasm | 3.6.1.15, 3.6.1.3, 3.6.1.5 | - | -
ATPS3r: ATP synthase three protons for one ATP | ADP [cytoplasm] + 3 H [extracellular] + Phosphate [cytoplasm] ⇌ ATP [cytoplasm] + H2O [cytoplasm] + 2 H [cytoplasm] | several | - | llmg_1945 and llmg_1946 and llmg_1947 and llmg_1948 and llmg_1949 and llmg_1950 and llmg_1951 and llmg_1952 | -
BG_CELLB_: beta glucosidase cellobiose | cellobiose + H2O → 2 D_Glucose | extracellular | - | llmg_0190 | -
CBMK2: Carbamate kinase | ATP + CO2 + Ammonium → ADP + Carbamoyl_phosphate + 2 H | cytoplasm | - | - | -
CHITN1: chitinase intracellular | Chitin + H2O → N Acetyl D glucosamine | cytoplasm | - | llmg_2199 | -
CMLDC: 4 carboxymuconolactone decarboxylase | 2 Carboxy 2 5 dihydro 5 oxofuran 2 acetate → 5 Oxo 4 5 dihydrofuran 2 acetate + CO2 + H | cytoplasm | 4.1.1.44 | llmg_2230 or llmg_0970 | -
CPPPGO: coproporphyrinogen oxidase | Coproporphyrinogen_III + 2 H + O2 → 2 CO2 + 2 H2O + Protoporphyrinogen_IX | cytoplasm | 1.3.3.3 | llmg_1418 | -
CSND: Cytosine deaminase | Cytosine + H2O + H → Ammonium + Uracil | cytoplasm | 3.5.4.1 | llmg_1843 | -
PSUDS: pseudouridylate synthase | alpha D Ribose 5 phosphate + Uracil → H2O + Pseudouridine 5 phosphate | cytoplasm | - | llmg_0462 or llmg_1431 or llmg_2518 or llmg_0384 or llmg_1524 or llmg_2396 or llmg_1194 | -
YUMPS: yUMP synthetase | alpha D Ribose 5 phosphate + Uracil ⇌ H2O + Pseudouridine 5 phosphate | cytoplasm | - | llmg_0462 or llmg_1431 or llmg_2518 or llmg_0384 or llmg_1524 or llmg_2396 or llmg_1194 | -
PYNP2: pyrimidine nucleoside phosphorylase uracil | Phosphate + Uridine ⇌ alpha D Ribose 1 phosphate + Uracil | cytoplasm | - | llmg_1720 | -
PPM: phosphopentomutase | alpha D Ribose 1 phosphate ⇌ alpha D Ribose 5 phosphate | cytoplasm | 5.4.2, 5.4.2.2, 5.4.2.7 | llmg_1601 | -
PRPPS: phosphoribosylpyrophosphate synthetase | ATP + alpha D Ribose 5 phosphate ⇌ AMP + H + 5 Phospho alpha D ribose 1 diphosphate | cytoplasm | 2.7.6.1 | llmg_1743 or llmg_2046 | -
ADPT: adenine phosphoribosyltransferase | Adenine + 5 Phospho alpha D ribose 1 diphosphate → AMP + Diphosphate | cytoplasm | 2.4.2.7, 2.4.2.8 | llmg_0607 | -
ATPPRT: ATP phosphoribosyltransferase | ATP + 5 Phospho alpha D ribose 1 diphosphate → Diphosphate + 1 5 Phosphoribosyl ATP | cytoplasm | 2.4.2.17 | llmg_1296 | -
PRATPP: phosphoribosyl ATP pyrophosphatase | H2O + 1 5 Phosphoribosyl ATP → H + Diphosphate + 1 5 Phosphoribosyl AMP | cytoplasm | 3.6.1.31 | llmg_1289 | -
PRAMPC: phosphoribosyl AMP cyclohydrolase | H2O + H + 1 5 Phosphoribosyl AMP → 1 5 Phosphoribosyl 5 5 phosphoribosylamino methylideneaminoimidazole 4 carboxamide | cytoplasm | 3.5.4.19 | llmg_1289 | -
PRMICI: 1 5 phosphoribosyl 5 5 phosphoribosylamino methylideneamino imidazole 4 carboxamide isomerase | 1 5 Phosphoribosyl 5 5 phosphoribosylamino methylideneaminoimidazole 4 carboxamide ⇌ 5 5 phospho 1 deoxyribulos 1 ylamino methylideneamino 1 5 phosphoribosyl imidazole 4 carboxamide | cytoplasm | 5.3.1.16 | llmg_1291 | -
GUAPRT: guanine phosphoribosyltransferase | Guanine + 5 Phospho alpha D ribose 1 diphosphate → GMP + Diphosphate | cytoplasm | 2.4.2.22, 2.4.2.7, 2.4.2.8 | llmg_0993 or llmg_0020 | -
HXPRT: hypoxanthine phosphoribosyltransferase Hypoxanthine | Hypoxanthine + 5 Phospho alpha D ribose 1 diphosphate → IMP + Diphosphate | cytoplasm | 2.4.2.8 | llmg_0993 or llmg_0020 | -
NAPRT: NAPRTase | H + Nicotinate + 5 Phospho alpha D ribose 1 diphosphate → Nicotinate D ribonucleotide + Diphosphate | cytoplasm | 2.4.2.11 | llmg_1472 | -
NNAT: nicotinate nucleotide adenylyltransferase | ATP + H + Nicotinate D ribonucleotide → Deamino_NAD + Diphosphate | cytoplasm | - | llmg_0236 or llmg_1473 | -
ORPT: orotate phosphoribosyltransferase | Orotidine 5 phosphate + Diphosphate ⇌ Orotate + 5 Phospho alpha D ribose 1 diphosphate | cytoplasm | 2.4.2.10 | llmg_1509 | -
DHORD1: dihydoorotic acid dehydrogenase | S Dihydroorotate + O2 ⇌ Hydrogen_peroxide + Orotate | cytoplasm | - | (llmg_1105 and llmg_1106) or llmg_0952 | -
GSHPO: glutathione peroxidase | 2 Reduced_glutathione + Hydrogen_peroxide → Oxidized_glutathione + 2 H2O | cytoplasm | - | llmg_1088 | - Closed in the default model.
NPR: NADH peroxidase | Hydrogen_peroxide + H + Nicotinamide adenine dinucleotide reduced → 2 H2O + Nicotinamide adenine dinucleotide | cytoplasm | - | llmg_0408 | - Closed in the default model.
DHORD6: dihydoorotic acid dehydrogenase NAD | S Dihydroorotate + Nicotinamide adenine dinucleotide ⇌ H + Nicotinamide adenine dinucleotide reduced + Orotate | cytoplasm | - | llmg_1105 and llmg_1106 | - Closed in the default model.
UPPRT: uracil phosphoribosyltransferase | 5 Phospho alpha D ribose 1 diphosphate + Uracil → Diphosphate + UMP | cytoplasm | 2.4.2.9 | llmg_2176 | -
XPPT: xanthine phosphoribosyltransferase | 5 Phospho alpha D ribose 1 diphosphate + Xanthine → Diphosphate + Xanthosine 5 phosphate | cytoplasm | 2.4.2.22, 2.4.2.8 | llmg_1346 | -
PYNP1: pyrimidine nucleoside phosphorylase cytosine | Cytosine + alpha D Ribose 1 phosphate → Cytidine + Phosphate | cytoplasm | 2.4.2.2 | llmg_1060 | -
CYTD: cytidine deaminase | Cytidine + H2O + H → Ammonium + Uridine | cytoplasm | 3.5.4.5 | llmg_1063 | -
URIK1: uridine kinase ATPUridine | ATP + Uridine → ADP + H + UMP | cytoplasm | 2.7.1.213, 2.7.1.48 | llmg_0762 | -
URIK2: uridine kinase GTPUridine | GTP + Uridine → GDP + H + UMP | cytoplasm | 2.7.1.48 | llmg_0762 | -
URIK3: uridine kinase ITPUridine | ITP + Uridine → H + IDP + UMP | cytoplasm | 2.7.1.48 | llmg_0762 | -
CYTDK1: cytidine kinase ATP | ATP + Cytidine → ADP + CMP + H | cytoplasm | 2.7.1.213, 2.7.1.48 | llmg_0762 | -
CYTDK2: cytidine kinase GTP | Cytidine + GTP → CMP + GDP + H | cytoplasm | 2.7.1.213, 2.7.1.48 | llmg_0762 | -
CYTDK3: cytidine kinase ITP | Cytidine + ITP → CMP + H + IDP | cytoplasm | - | llmg_0762 | -
PYNP1r: pyrimidine nucleoside phosphorylase cytosine | Cytosine + alpha D Ribose 1 phosphate ⇌ Cytidine + Phosphate | cytoplasm | - | llmg_1060 | -
PYNP4: pyrimidine nucleoside phosphorylase pyrimidine nucleoside | Phosphate + Pyrimidine_nucleoside ⇌ Pyrimidine + alpha D Ribose 1 phosphate | cytoplasm | - | llmg_1060 | -
CTPS1_1: CTP synthase NH3 | ATP + Ammonium + UTP → ADP + CTP + 2 H + Phosphate | cytoplasm | - | llmg_0467 | -
CYSTGL: cystathionine g lyase | L_Cystathionine + H2O → 2_Oxobutanoate + L_Cysteine + Ammonium | cytoplasm | 4.4.1.1 | llmg_1776 | -
CYSt2: L cysteine transport in via proton symport | L_Cysteine [extracellular] + H [extracellular] → L_Cysteine [cytoplasm] + H [cytoplasm] | several | - | - | -
DADNK: deoxyadenosine kinase | ATP + Deoxyadenosine → ADP + dAMP + H | cytoplasm | 2.7.1.145, 2.7.1.74, 2.7.1.76 | llmg_1333 or llmg_0480 | -
DCYTD: deoxycytidine deaminase | Deoxycytidine + H2O + H → Deoxyuridine + Ammonium | cytoplasm | 3.5.4.5 | llmg_1063 | -
DGNSK: deoxyguanosine kinase | ATP + Deoxyguanosine → ADP + dGMP + H | cytoplasm | 2.7.1.113, 2.7.1.145, 2.7.1.74 | llmg_0480 or llmg_1333 | -
DHAD1: dihydroxy acid dehydratase 2 3 dihydroxy 3 methylbutanoate | R 2 3 Dihydroxy 3 methylbutanoate → 3 Methyl 2 oxobutanoate + H2O | cytoplasm | 4.2.1.9 | llmg_1280 | -
DINSK: deoxyinosine kinase | ATP + Deoxyinosine → ADP + dIMP | cytoplasm | - | llmg_0480 | -
DNAS_LLA: DNA synthesis LLA specific | 1.37 ATP + 0.32 dATP + 0.18 dCTP + 0.18 dGTP + 0.32 dTTP + 1.37 H2O → 0.01 DNA composition lactis specific + 1.37 ADP + 1.37 H + 1.37 Phosphate + Diphosphate | cytoplasm | - | - | -
DPCOAK: dephospho CoA kinase | ATP + Dephospho_CoA → ADP + Coenzyme_A + H | cytoplasm | 2.7.1.24 | llmg_0630 | -
DRBK: Deoxyribokinase | ATP + Deoxyribose → 2 Deoxy D ribose 5 phosphate + ADP + H | cytoplasm | 2.7.1.15 | llmg_0785 | -
FMETDF: formylmethionine deformylase | N Formyl L methionine + H2O → Formate + L_Methionine | cytoplasm | 3.5.1.31 | llmg_0532 | -
G5SD: glutamate 5 semialdehyde dehydrogenase | L Glutamate 5 phosphate + H + Nicotinamide adenine dinucleotide phosphate reduced → L Glutamate 5 semialdehyde + Nicotinamide adenine dinucleotide phosphate + Phosphate | cytoplasm | 1.2.1.41 | llmg_0886 | -
G5SADs: L glutamate 5 semialdehyde dehydratase spontaneous | L Glutamate 5 semialdehyde ⇌ 1 Pyrroline 5 carboxylate + H2O + H | cytoplasm | - | - | -
P5CR: pyrroline 5 carboxylate reductase | 1 Pyrroline 5 carboxylate + 2 H + Nicotinamide adenine dinucleotide phosphate reduced → Nicotinamide adenine dinucleotide phosphate + L_Proline | cytoplasm | 1.5.1.2 | llmg_2077 | -
GALM: aldose 1 epimerase | D_Galactose ⇌ alpha D galactose | cytoplasm | - | llmg_2236 | -
GALK2: galactokinase | alpha D galactose + ATP → ADP + alpha D Galactose 1 phosphate + H | cytoplasm | - | llmg_2235 | -
GALT: galactose 1 phosphate uridylyltransferase | alpha D Galactose 1 phosphate + H + UTP ⇌ Diphosphate + UDPgalactose | cytoplasm | 2.7.7.10, 2.7.7.64 | llmg_2234 | -
GNK: gluconokinase | ATP + D_Gluconate → 6 Phospho D gluconate + ADP + H | cytoplasm | 2.7.1.12 | llmg_2468 | -
PGDH: phosphogluconate dehydrogenase | 6 Phospho D gluconate + Nicotinamide adenine dinucleotide phosphate → CO2 + Nicotinamide adenine dinucleotide phosphate reduced + D Ribulose 5 phosphate | cytoplasm | - | llmg_2469 or llmg_0586 | -
DB4PS: 3 4 Dihydroxy 2 butanone 4 phosphate | D Ribulose 5 phosphate → 3 4 dihydroxy 2 butanone 4 phosphate + Formate + H | cytoplasm | 4.1.99.12 | llmg_1530 | -
RBFSa: riboflavin synthase | 4 1 D Ribitylamino 5 aminouracil + 3 4 dihydroxy 2 butanone 4 phosphate → 6 7 Dimethyl 8 1 D ribityl lumazine + 2 H2O + Phosphate | cytoplasm | 2.5.1.78, 2.5.1.9 | llmg_1531 | -
RBFSb: riboflavin synthase | 2 6 7 Dimethyl 8 1 D ribityl lumazine → 4 1 D Ribitylamino 5 aminouracil + Riboflavin | cytoplasm | 2.5.1.9 | llmg_1529 | -
FLVR: flavin reductase | H + Nicotinamide adenine dinucleotide phosphate reduced + Riboflavin → Nicotinamide adenine dinucleotide phosphate + Reduced_riboflavin | cytoplasm | 1.5.1.30, 1.5.1.41 | llmg_0559 | -
RBFK: riboflavin kinase | ATP + Riboflavin → ADP + flavin_mononucleotide + H | cytoplasm | 2.7.1.26 | llmg_1430 | -
FMNAT: FMN adenylyltransferase | ATP + flavin_mononucleotide + H → FAD + Diphosphate | cytoplasm | 2.7.7.2 | llmg_1430 | -
RPE: ribulose 5 phosphate 3 epimerase | D Ribulose 5 phosphate ⇌ D Xylulose 5 phosphate | cytoplasm | 5.1.3.1 | llmg_0957 or llmg_2190 | -
GPDDA1: Glycerophosphodiester phosphodiesterase sn Glycero 3 phosphocholine | sn Glycero 3 phosphocholine + H2O → Choline + sn Glycerol 3 phosphate + H | cytoplasm | 3.1.4.2, 3.1.4.46 | llmg_2272 or llmg_0076 | -
GPDDA2: Glycerophosphodiester phosphodiesterase Glycerophosphoethanolamine | sn Glycero 3 phosphoethanolamine + H2O → Ethanolamine + sn Glycerol 3 phosphate + H | cytoplasm | 3.1.4.2, 3.1.4.46 | llmg_2272 or llmg_0076 | -
GPDDA3: Glycerophosphodiester phosphodiesterase Glycerophosphoserine | Glycerophosphoserine + H2O → sn Glycerol 3 phosphate + H + L_Serine | cytoplasm | 3.1.4.46 | llmg_2272 or llmg_0076 | -
GPDDA4: Glycerophosphodiester phosphodiesterase Glycerophosphoglycerol | Glycerophosphoglycerol + H2O → sn Glycerol 3 phosphate + Glycerol + H | cytoplasm | 3.1.4.46 | llmg_2272 or llmg_0076 | -
GPDDA5: Glycerophosphodiester phosphodiesterase Glycerophosphoinositol | sn Glycero 3 phospho 1 inositol + H2O → sn Glycerol 3 phosphate + H + myo_Inositol | cytoplasm | 3.1.4.44 | llmg_2272 or llmg_0076 | -
GTPCII: GTP cyclohydrolase II | GTP + 3 H2O → 2 5 Diamino 6 hydroxy 4 5 phosphoribosylamino pyrimidine + Formate + 2 H + Diphosphate | cytoplasm | - | llmg_1530 | -
DHPPDA_1: diaminohydroxyphosphoribosylaminopyrimidine deaminase | 2 5 Diamino 6 hydroxy 4 5 phosphoribosylamino pyrimidine + H2O + H → 5 Amino 6 5 phosphoribosylamino uracil + Ammonium | cytoplasm | - | llmg_1532 | -
APRAUR: 5 amino 6 5 phosphoribosylamino uracil reductase | 5 Amino 6 5 phosphoribosylamino uracil + H + Nicotinamide adenine dinucleotide phosphate reduced → 5 Amino 6 5 phosphoribitylamino uracil + Nicotinamide adenine dinucleotide phosphate | cytoplasm | 1.1.1.193 | llmg_1532 | -
GTPDPK: GTP diphosphokinase | ATP + GTP → AMP + Guanosine 3 diphosphate 5 triphosphate + H | cytoplasm | 2.7.6.5 | llmg_0382 or llmg_0113 | -
GUI1: glucuronate isomerase D glucuronate | D_Glucuronate ⇌ D_Fructuronate | cytoplasm | 5.3.1.12 | llmg_0862 | -
MANAO: Mannonate oxidoreductase | D_Mannonate + Nicotinamide adenine dinucleotide ⇌ D_Fructuronate + H + Nicotinamide adenine dinucleotide reduced | cytoplasm | 1.1.1.57 | llmg_0858 | -
GUI2: glucuronate isomerase D galacturonate | D_Galacturonate ⇌ D_Tagaturonate | cytoplasm | 5.3.1.12 | llmg_0862 | -
HCO3E: carbonate dehydratase HCO3 equilibration reaction | CO2 + H2O ⇌ H + Bicarbonate | cytoplasm | 4.2.1.1 | - | -
HCYSMT: homocysteine S methyltransferase | S Adenosyl L methionine + L_Homocysteine → S Adenosyl L homocysteine + H + L_Methionine | cytoplasm | 2.1.1, 2.1.1.10 | llmg_1681 | -
HIBD: 3 hydroxyisobutyrate dehydrogenase | 3 Hydroxy 2 methylpropanoate + Nicotinamide adenine dinucleotide → 2 Methyl 3 oxopropanoate + H + Nicotinamide adenine dinucleotide reduced | cytoplasm | - | llmg_2494 | -
HSDy: homoserine dehydrogenase NADPH | L_Homoserine + Nicotinamide adenine dinucleotide phosphate ⇌ L Aspartate 4 semialdehyde + H + Nicotinamide adenine dinucleotide phosphate reduced | cytoplasm | 1.1.1.3 | llmg_1332 | -
HSK: homoserine kinase | ATP + L_Homoserine → ADP + H + O Phospho L homoserine | cytoplasm | 2.7.1.39 | llmg_1331 | -
HSST: homoserine O succinyltransferase | L_Homoserine + Succinyl_CoA → Coenzyme_A + O Succinyl L homoserine | cytoplasm | 2.3.1.46 | llmg_2182 | -
ILEt2: L isoleucine transport in via proton symport | H [extracellular] + L_Isoleucine [extracellular] → H [cytoplasm] + L_Isoleucine [cytoplasm] | several | - | - | - Closed in the default model.
IPDDI: isopentenyl diphosphate D isomerase | Isopentenyl_diphosphate ⇌ Dimethylallyl_diphosphate | cytoplasm | 5.3.3.2 | llmg_0428 | -
IPPMIa: 3 isopropylmalate dehydratase | 3 Carboxy 2 hydroxy 4 methylpentanoate ⇌ 2_Isopropylmaleate + H2O | cytoplasm | 4.2.1.33 | llmg_1282 and llmg_1284 | -
IPPMIb: 2 isopropylmalate hydratase | 2_Isopropylmaleate + H2O ⇌ 3 Carboxy 3 hydroxy 4 methylpentanoate | cytoplasm | 4.2.1.33 | llmg_1282 and llmg_1284 | -
LEUt2: L leucine transport in via proton symport | H [extracellular] + L_Leucine [extracellular] → H [cytoplasm] + L_Leucine [cytoplasm] | several | - | - | - Closed in the default model.
MALLAC: malolactic enzyme | H + L_Malate → CO2 + L_Lactate | cytoplasm | - | llmg_1638 | -
MALTabc: maltose transport via ABC system | ATP [cytoplasm] + H2O [cytoplasm] + Maltose [extracellular] → ADP [cytoplasm] + H [cytoplasm] + Maltose [cytoplasm] + Phosphate [cytoplasm] | several | 3.6.3.19 | llmg_0737 and llmg_0738 and llmg_0739 | -
AMALT1: Amylomaltase maltotriose | Maltose + Maltotriose → D_Glucose + Maltotetraose | cytoplasm | 2.4.1.25 | llmg_1875 | -
HEX1: hexokinase D glucoseATP | ATP + D_Glucose → ADP + D Glucose 6 phosphate + H | cytoplasm | 2.7.1.1, 2.7.1.2 | llmg_2299 | -
G6PDHy: glucose 6 phosphate dehydrogenase | D Glucose 6 phosphate + Nicotinamide adenine dinucleotide phosphate ⇌ 6 phospho D glucono 1 5 lactone + H + Nicotinamide adenine dinucleotide phosphate reduced | cytoplasm | - | llmg_2499 | -
PGL: 6 phosphogluconolactonase | 6 phospho D glucono 1 5 lactone + H2O → 6 Phospho D gluconate + H | cytoplasm | 3.1.1.31 | llmg_2431 | -
G6PI: Glucose 6 phosphate isomerase | D Glucose 6 phosphate ⇌ beta D glucose 6 phosphate | cytoplasm | 5.1.3.15, 5.3.1.9 | llmg_2448 | -
PGMT_B: b phosphoglucomutase | beta D glucose 6 phosphate ⇌ beta D Glucose 1 phosphate | cytoplasm | 5.4.2.6 | llmg_0456 | -
MALP: maltose phosphorylase | Maltose + Phosphate ⇌ beta D Glucose 1 phosphate + D_Glucose | cytoplasm | - | llmg_0745 or llmg_0455 | -
XYLI2: xylose isomerase | D_Glucose ⇌ D_Fructose | cytoplasm | 5.3.1.5 | llmg_1002 | -
FRUK: fructokinase | ATP + D_Fructose → ADP + D Fructose 6 phosphate + H | cytoplasm | - | llmg_1006 | -
PGMT: phosphoglucomutase | D Glucose 1 phosphate ⇌ D Glucose 6 phosphate | cytoplasm | 5.4.2.2, 5.4.2.5, 5.4.2.8 | llmg_0451 | -
AMALT2: Amylomaltase maltotetraose | Maltose + Maltotetraose → D_Glucose + Maltopentaose | cytoplasm | 2.4.1.25 | llmg_1875 | -
AMALT3: Amylomaltase maltopentaose | Maltose + Maltopentaose → D_Glucose + Maltohexaose | cytoplasm | 2.4.1.25 | llmg_1875 | -
AMALT4: Amylomaltase maltohexaose | Maltose + Maltohexaose → D_Glucose + Maltoheptaose | cytoplasm | 2.4.1.25 | llmg_1875 | -
MALT: alpha glucosidase | H2O + Maltose → 2 D_Glucose | cytoplasm | 3.2.1.20 | llmg_0744 | -
METS: methionine synthase | 5_Methyltetrahydrofolate + L_Homocysteine → H + L_Methionine + 5 6 7 8 Tetrahydrofolate | cytoplasm | 2.1.1.13 | - | -
METabc: L methionine transport via ABC system | ATP [cytoplasm] + H2O [cytoplasm] + L_Methionine [extracellular] → ADP [cytoplasm] + H [cytoplasm] + L_Methionine [cytoplasm] + Phosphate [cytoplasm] | several | - | (llmg_0342 and llmg_0341 and llmg_0338) or (llmg_0342 and llmg_0341 and llmg_0336) or (llmg_0342 and llmg_0341 and llmg_0335) or (llmg_0342 and llmg_0341 and llmg_0340) | -
MI1PP: myo inositol 1 phosphatase | H2O + 1D myo Inositol 1 phosphate → myo_Inositol + Phosphate | cytoplasm | 3.1.3.25 | llmg_0516 | -
NADK: NAD kinase | ATP + Nicotinamide adenine dinucleotide → ADP + H + Nicotinamide adenine dinucleotide phosphate | cytoplasm | 2.7.1.23 | llmg_0383 | -
NADN: NAD nucleosidase | H2O + Nicotinamide adenine dinucleotide → ADPribose + H + Nicotinamide | cytoplasm | 3.2.2.5, 3.2.2.6, 3.5.1.- | - | -
ADPRDP: ADPribose diphosphatase | ADPribose + H2O → AMP + 2 H + alpha D Ribose 5 phosphate | cytoplasm | 3.6.1.13 | llmg_2075 or llmg_2149 | -
NNAMr: nicotinamidase reversible | H2O + Nicotinamide ⇌ Nicotinate + Ammonium | cytoplasm | - | llmg_0277 | -
NMNP: NMN permease | NMN [extracellular] → NMN [cytoplasm] | several | - | llmg_1719 | -
NMNAT: nicotinamide nucleotide adenylyltransferase | ATP + H + NMN → Nicotinamide adenine dinucleotide + Diphosphate | cytoplasm | 2.7.7.1, 2.7.7.18 | llmg_0236 or llmg_1473 | -
NOX1: NADH oxidase H2O2 forming | H + Nicotinamide adenine dinucleotide reduced + O2 → Hydrogen_peroxide + Nicotinamide adenine dinucleotide | cytoplasm | - | llmg_1770 or llmg_0408 | -
NOX2: NADH oxidase H2O forming | 2 H + 2 Nicotinamide adenine dinucleotide reduced + O2 → 2 H2O + 2 Nicotinamide adenine dinucleotide | cytoplasm | - | llmg_0408 or llmg_1770 | - Closed in the default model.
OMPDC: orotidine 5 phosphate decarboxylase | H + Orotidine 5 phosphate → CO2 + UMP | cytoplasm | 4.1.1.23 | llmg_1107 | -
PFK_2: Phosphofructokinase | ATP + D Tagatose 6 phosphate → ADP + H + D Tagatose 1 6 biphosphate | cytoplasm | 2.7.1.11, 2.7.1.144, 2.7.1.56 | llmg_1569 | -
PGCD: phosphoglycerate dehydrogenase | 3 Phospho D glycerate + Nicotinamide adenine dinucleotide → 3_Phosphohydroxypyruvate + H + Nicotinamide adenine dinucleotide reduced | cytoplasm | 1.1.1.95 | llmg_0566 or llmg_2242 | -
PGGH: 6 phospho beta glucosidase | 6 Phospho beta D glucosyl 1 4 D glucose + H2O → D Glucose 6 phosphate + D_Glucose | cytoplasm | - | llmg_0441 or llmg_1738 | -
PMPK: phosphomethylpyrimidine kinase | 4 Amino 2 methyl 5 phosphomethylpyrimidine + ATP → 2 Methyl 4 amino 5 hydroxymethylpyrimidine diphosphate + ADP | cytoplasm | 2.7.4.7 | llmg_0463 or llmg_1217 | -
TMPPP: thiamine phosphate diphosphorylase | 2 Methyl 4 amino 5 hydroxymethylpyrimidine diphosphate + 4 Methyl 5 2 phosphoethyl thiazole + H → Diphosphate + Thiamin_monophosphate | cytoplasm | 2.5.1.3 | llmg_1218 | -
TMPKr: thiamine phosphate kinase | ATP + Thiamin_monophosphate ⇌ ADP + Thiamine_diphosphate | cytoplasm | - | - | -
PNTOt2: Pantothenate reversible transport via proton symport | H [extracellular] + R Pantothenate [extracellular] ⇌ H [cytoplasm] + R Pantothenate [cytoplasm] | several | - | - | -
PPA: inorganic diphosphatase | H2O + Diphosphate → H + 2 Phosphate | cytoplasm | 3.6.1.1 | llmg_1996 | -
PPIabc: diphosphate transport in via ABC system | ATP [cytoplasm] + H2O [cytoplasm] + Diphosphate [extracellular] → ADP [cytoplasm] + H [cytoplasm] + Phosphate [cytoplasm] + Diphosphate [cytoplasm] | several | - | llmg_1896 and llmg_1897 and llmg_1898 and llmg_1899 and llmg_1900 and llmg_1901 | -
PPND: prephenate dehydrogenase | Nicotinamide adenine dinucleotide + Prephenate → 3 4 Hydroxyphenyl pyruvate + CO2 + Nicotinamide adenine dinucleotide reduced | cytoplasm | 1.3.1.12 | llmg_1927 | -
PPNDH: prephenate dehydratase | H + Prephenate → CO2 + H2O + Phenylpyruvate | cytoplasm | 4.2.1.51, 4.2.1.91 | llmg_1924 | -
PREN: prenyl transferase | Farnesyl_diphosphate + 4 Isopentenyl_diphosphate → all trans Heptaprenyl diphosphate + 4 Diphosphate | cytoplasm | - | llmg_0196 | -
PSCVT: 3 phosphoshikimate 1 carboxyvinyltransferase | Phosphoenolpyruvate + Shikimate 5 phosphate ⇌ 5 O 1 Carboxyvinyl 3 phosphoshikimate + Phosphate | cytoplasm | 2.5.1.19 | llmg_1926 | -
CHORS: chorismate synthase | 5 O 1 Carboxyvinyl 3 phosphoshikimate → Chorismate + Phosphate | cytoplasm | 4.2.3.5 | llmg_1934 | -
ICHORS: isochorismate synthase | Chorismate ⇌ Isochorismate | cytoplasm | 5.4.4.2 | llmg_1828 | -
S6PG: Salicin 6 phosphate glucohydrolase | H2O + Salicin 6 phosphate → 2 Hydroxymethyl phenol + D Glucose 6 phosphate | cytoplasm | 3.2.1.86 | llmg_0441 | -
SOD: superoxide dismutase | 2 H + 2 Superoxide → Hydrogen_peroxide + O2 | cytoplasm | - | llmg_0429 | -
SUC6PH: sucrose 6 phosphate hydrolase | H2O + Sucrose 6 phosphate → Phosphate + Sucrose | cytoplasm | - | - | -
SUCH: alpha glucoside glucohydrolase | H2O + Sucrose → D_Fructose + D_Glucose | cytoplasm | - | llmg_0744 | -
TMDK2: thymidine kinase GTPThymidine | GTP + Thymidine → dTMP + GDP + H | cytoplasm | - | llmg_0555 | -
TMDPP: thymidine phosphorylase | Phosphate + Thymidine ⇌ 2 Deoxy D ribose 1 phosphate + Thymine | cytoplasm | 2.4.2.2, 2.4.2.4 | llmg_1060 | -
TRDR: thioredoxin reductase NADPH | H + Nicotinamide adenine dinucleotide phosphate reduced + Oxidized_thioredoxin → Nicotinamide adenine dinucleotide phosphate + Reduced_thioredoxin | cytoplasm | 1.6.4.5, 1.8.1.9 | llmg_1588 or llmg_0776 | -
TRE6PH: trehalose 6 phosphate hydrolase | H2O + alpha alpha Trehalose 6 phosphate → D Glucose 6 phosphate + D_Glucose | cytoplasm | 3.2.1.122, 3.2.1.93 | llmg_0741 | -
UDCPDPS: Undecaprenyl diphosphate synthase | Farnesyl_diphosphate + 8 Isopentenyl_diphosphate → 8 Diphosphate + Undecaprenyl_diphosphate | cytoplasm | 2.5.1, 2.5.1.31, 2.5.1. | llmg_1110 and llmg_2415 | -
UDCPK: undecaprenol kinase | ATP + Undecaprenol → ADP + H + Undecaprenyl_phosphate | cytoplasm | - | llmg_2476 | -
VALt2: L valine transport in via proton symport | H [extracellular] + L_Valine [extracellular] → H [cytoplasm] + L_Valine [cytoplasm] | several | - | - | - Closed in the default model.
XYLI1: xylose isomerase | D_Xylose ⇌ D_Xylulose | cytoplasm | 5.3.1.5 | llmg_1002 | -
ZN2abc2: zinc transport in via ABC system | ATP [cytoplasm] + H2O [cytoplasm] + Zinc [extracellular] → ADP [cytoplasm] + H [cytoplasm] + Phosphate [cytoplasm] + Zinc [cytoplasm] | several | - | llmg_2398 and llmg_2399 and llmg_2400 | -
GALU: UTP glucose 1 phosphate uridylyltransferase | D Glucose 1 phosphate + H + UTP ⇌ Diphosphate + UDPglucose | cytoplasm | - | llmg_1113 | -
UDPGD: UDPglucose 6 dehydrogenase | H2O + 2 Nicotinamide adenine dinucleotide + UDPglucose ⇌ 3 H + 2 Nicotinamide adenine dinucleotide reduced + UDP D glucuronate | cytoplasm | 1.1.1.22 | llmg_1616 | -
GLCP: glycogen phosphorylase | Glycogen + Phosphate → D Glucose 1 phosphate | cytoplasm | - | llmg_1869 and llmg_1871 | -
GLGC: glucose 1 phosphate adenylyltransferase | ATP + D Glucose 1 phosphate + H → ADPglucose + Diphosphate | cytoplasm | 2.7.7.27 | llmg_1874 and llmg_1873 | -
GLCS1: glycogen synthase ADPGlc | ADPglucose → ADP + Glycogen + H | cytoplasm | 2.4.1.21 | llmg_1872 and llmg_0158 | -
Boundary reactions, extracellular, leaves the system: 2 Aminoethyl phosphonate; 2 hydroxy 3 methyl butanoate; 2 hydroxy 3 methyl pentanoate; L 2 hydroxyisocaproate; 2 methyl butanoic acid; 2_Methylbutanal; 2 methylpropanoic acid; 3 methylbutanoic acid; 3_methylbutanal; 4_Aminobutanoate; Acetate; Acetaldehyde; N Acetyl D galactosamine; N Acetyl D glucosamine; N Acetyl D mannosamine; R Acetoin; 2_Oxoglutarate; D_Alanine; L_Asparagine; R R 2 3 Butanediol; Benzaldehyde; cellobiose; Methanethiol; Choline; Citrate; Dihydroxyacetone; Diacetyl; Deoxyribose; Ethanol; Folate; Formate; D_Fructose; D_Galactose; Galactitol; Glycolaldehyde; D_Gluconate; L_Glutamine; Glycine_betaine; sn Glycerol 3 phosphate; Glycerol; Hydrogen_sulfide; Hypoxanthine; L_Lactate; Lactose; L_Malate; Maltose; D_Mannose; D_Methionine; D_Mannitol; NMN; O2; L_Ornithine; Phenylacetaldehyde; Phenylethyl_alcohol; Diphosphate; L_Proline; Putrescine; Pyruvate; D_Ribose; D_Sorbitol; D_Serine; Sulfate; Spermidine; Succinate; Sucrose; Trehalose; L_Tyrosine.
Boundary reactions, extracellular, both ways: 4_Aminobenzoate; Adenine; L_Aspartate; CO2; Fe2; Fe3; Guanine; H2O; H; Inosine; Mn2; Nicotinate; Ammonium; Orotate; L_Phenylalanine; Phosphate; R Pantothenate; Riboflavin; Thiamin; Thymidine; Uracil; Xanthine; Zinc.
Boundary reactions, extracellular, enters the system: L_Alanine; L_Arginine; L_Cysteine; D_Glucose; L_Glutamate; Glycine; L_Histidine; L_Isoleucine; L_Leucine; L_Lysine; L_Methionine; L_Serine; L_Threonine; L_Valine.
Boundary reactions, extracellular, closed by default: L_Tryptophan.